Pathway figure: Molecular switches regulating hair growth
Paper: Targeting Wnt/β-Catenin Pathway for Developing Therapies for Hair Loss. Bu Young Choi. Int J Mol Sci. 2020 Jul;21(14):4915. PMC7404278, F1
Possible Homo sapiens genes, matched automatically to the figure's text: SHH, CTNNB1, SMO

Caption: Molecular switches regulating hair growth. A variety of inter- and intracellular signaling molecules play critical roles in the formation of new hair. The negative regulators of hair growth include BMP and TGF-β signaling, whereas Wnt and Shh signaling activates anagen entry. The Wnt-mediated hair regrowth involves the stabilization of hypophosphorylated β-catenin, which interacts with TCF/LEF and translocates to nucleus to promote transactivation of growth promoting genes. Abbreviations: BMP, Bone morphogenetic proteins; TGF-β, Transforming growth factor-β; Smad, homologs of the Drosophila protein, mothers against decapentaplegic (Mad) and the Caenorhabditis elegans protein Sma; SBE, Smad-binding element; Wnt, wg derived from the Drosophila gene wingless (wg) and int derived from the proto-oncogene integration-1; TCF/LEF, T-cell factor/lymphoid enhancer factor; Shh, Sonic hedgehog; SMO-smoothened; Gli, glioma-associated oncogene family zinc finger 1.
